Ca3 (MGI:MGI:88270)
GO-CAM causal activity model. Organism: Mus musculus.

Annotated activities:
- Ca3 acts causally upstream of or within response to bacterium [expression pattern: PMID 23012479]
- Ca3 has nickel cation binding [direct assay: PMID 9020864]
Other statements:
- Ca3 (located in cytosol (part of ameloblast)) [direct assay: PMID 24789143]